Pathway figure: Exploring the Protective Effect of Gastrodia elata Extract on D-Galactose-Induced Liver Injury in Mice Based on the PI3K/Akt Signaling Pathway
Paper: Exploring the Protective Effect of Gastrodia elata Extract on D-Galactose-Induced Liver Injury in Mice Based on the PI3K/Akt Signaling Pathway. Liu Han, et al. Curr Issues Mol Biol. 2026 Jan;48(1). PMC12840178, F9
Text mining of the figure suggests these Homo sapiens genes: TNF, BAX, BCL2, CAT
Text mining of the figure suggests these Mus musculus genes: alp, Tnf, Il1, Bax, Bcl2, Cat

Caption: The protective mechanism of GEE with respect to D-gal-induced liver injury in mice via the PI3K/Akt signaling pathway
